Target: NEFL
Organism: Homo sapiens
Identifier: P07196
Protein name: Neurofilament light polypeptide

Regulation collected from pathway and interaction resources:
- PKN1 (Serine/threonine-protein kinase N1) acts on NEFL [HINT, HPRD, HuRI, Lit-BM-17, PhosphoPoint, SPIKE; PMID 8621664, 16713569]
- YWHAG (14-3-3 protein gamma) inhibits NEFL [DOMINO, HINT, HPRD, SIGNOR, SPIKE; PMID 15324660, 23230147]
- CDK5 (Cyclin-dependent kinase 5) acts on NEFL [PhosphoSite, iPTMnet; PMID 16452125]
- PRKACA (cAMP-dependent protein kinase catalytic subunit alpha) inhibits NEFL [SIGNOR; PMID 8019002]
- TRIM2 (Tripartite motif-containing protein 2) inhibits NEFL [SIGNOR; PMID 18687884]
- YWHAB (14-3-3 protein beta/alpha) inhibits NEFL [SIGNOR; PMID 23230147]
- YWHAE (14-3-3 protein epsilon) inhibits NEFL [SIGNOR; PMID 23230147]
- YWHAQ (14-3-3 protein theta) inhibits NEFL [SIGNOR; PMID 23230147]
- YWHAZ (14-3-3 protein zeta/delta) inhibits NEFL [SIGNOR; PMID 23230147]
- Signalling regulators without a cited paper, each inhibits NEFL: IGFALS, SOD1 [KEGG]
- Signalling regulators without a cited paper, each acts on NEFL: MAPK1 [PhosphoSite, iPTMnet]
- FOS (Protein c-Fos) induces transcription of NEFL [PAZAR, TRRUST, DoRothEA confidence A; PMID 8180132]
- JUN (Transcription factor Jun) induces transcription of NEFL [TRRUST, DoRothEA confidence D; PMID 8180132]
- Phosphorylation at Thr21 by MAPK1 [PhosphoSite]; CDK5 [PhosphoSite]
- Binding partners, no direction known: APP [HINT, InnateDB, Lit-BM-17, SPIKE; PMID 16049941, 25241761, 17145710]; BRD7 [HPRD, SPIKE; PMID 15383276, 16713569]; CDK5RAP2 [HPRD, SPIKE; PMID 16169070]; CHD3 [HPRD, SPIKE; PMID 15383276, 16713569]; DES [HINT, HuRI, IntAct; PMID 26871637, 33961781, 27107012, 32296183]; GFAP [HINT, HuRI, IntAct; PMID 26871637, 33961781, 32296183, 32814053]; MTMR2 [HPRD, Lit-BM-17, SPIKE; PMID 12837694, 17145710]; NDN [HINT, IntAct; PMID 26871637, 24722188, 32814053]; NEFH [BioGRID, HINT, HPRD; PMID 9388258, 33961781]; NEFM [HINT, HuRI, IntAct; PMID 33961781, 32296183]; PIAS4 [HPRD, SPIKE; PMID 15383276, 16713569]; S100P [HINT, IntAct; PMID 33961781, 32814053]; SKIL [HINT, IntAct; PMID 26871637, 32814053]; SYNC [HINT, IntAct; PMID 33961781, 32814053]; TSC1 [HINT, HPRD, InnateDB, Lit-BM-17, SPIKE; PMID 12226091, 16713569]; VIM [HINT, HPRD, IntAct, Lit-BM-17, SPIKE; PMID 33961781, 35271311, 15383276, 27173435, 16713569]

Intercellular roles and location: intracellular